Organism: Brucella suis biovar 1 (strain 1330)

Sub-pathway: UDP from UMP (UMPK route)
Step 1 of 1: Uridylate kinase, gene pyrH (BR1160), UniProt Q8G0D7, EC 2.7.4.22
  UMP + ATP = UDP + ADP [RHEA:24400]
  Regulation: Allosterically activated by GTP. Inhibited by UTP.
  Location: Cytoplasm
  Evidence for the pathway: by sequence model

Sub-pathway: CTP from UDP
Step 2 of 2: CTP synthase, gene pyrG (BR1134), UniProt Q8G0G1, EC 6.3.4.2
  UTP + L-glutamine + ATP + H2O = CTP + L-glutamate + ADP + phosphate + 2 H(+) [RHEA:26426]
  L-glutamine + H2O = L-glutamate + NH4(+) [RHEA:15889]
  UTP + NH4(+) + ATP = CTP + ADP + phosphate + 2 H(+) [RHEA:16597]
  Regulation: Allosterically activated by GTP, when glutamine is the substrate; GTP has no effect on the reaction when ammonia is the substrate. The allosteric effector GTP functions by stabilizing the protein conformation that binds the tetrahedral intermediate(s) formed during glutamine hydrolysis. Inhibited by the product CTP, via allosteric rather than competitive inhibition.
  Function: Catalyzes the ATP-dependent amination of UTP to CTP with either L-glutamine or ammonia as the source of nitrogen. Regulates intracellular CTP levels through interactions with the four ribonucleotide triphosphates.
  Evidence for the pathway: by sequence model

Pathway: CTP biosynthesis via de novo pathway (pyrimidine metabolism) in Brucella suis biovar 1 (strain 1330).
